UDP-β-L-rhamnose biosynthesis

4 reactions in ModelSEED biochemistry, ordered through shared intermediates.

1. UDP-glucose 4,6-hydro-lyase (UDP-4-dehydro-6-deoxy-D-glucose-forming) (rxn00215): UDP-glucose => H2O + UDP-4-oxo-6-deoxy-D-glucose. EC 4.2.1.76; dG'0 -12.6 +/- 0.6 kcal/mol (eQuilibrator)
2. UDP-4-dehydro-6-deoxy-glucose 3,5-epimerase (rxn14370): UDP-4-oxo-6-deoxy-D-glucose <=> UDP-4-keto-rhamnose. EC 1.1.1.-, 5.1.3.-; dG'0 0.0 +/- 0.0 kcal/mol (eQuilibrator)
3. UDP-L-rhamnose:NADP+ 4-oxidoreductase (rxn13972): NADPH + H+ + UDP-4-keto-rhamnose <=> NADP + UDP-L-rhamnose. EC 1.1.1.-; dG'0 -2.2 +/- 0.4 kcal/mol (eQuilibrator)
4. UDP-D-glucose-4,6-hydrolyase (rxn27408): UDP-GLUCOSE => H2O + UDP-4-oxo-6-deoxy-D-glucose. EC 4.2.1.76; dG'0 -13.2 +/- 0.5 kcal/mol (eQuilibrator)

Classes: UDP-sugar Biosynthesis; Interconversions; Sugar Nucleotide Biosynthesis; Activation/Inactivation/Interconversion; Sugar Biosynthesis; Carbohydrate Biosynthesis

Contained in: UDP-sugars interconversion